Pathway figure: Cancer metabolism challenges genomic instability and clonal evolution as therapeutic targets
Paper: Cancer metabolism challenges genomic instability and clonal evolution as therapeutic targets. Yu Takeda, et al. Cancer Sci. 2022 Apr;113(4):1097-1104. PMC8990295, F3
Candidate Homo sapiens genes, from OCR of the figure and alias matching: SIRT6, SIRT3, XS, HIF1A, GPX4, SLC7A11
Candidate Mus musculus genes, from OCR of the figure and alias matching: Sirt6, Sirt3, Hif1a, Gpx4, Slc7a11

Caption: Oxidative stress response determines pancreatic ductal adenocarcinoma (PDAC) cell survival in the tumor microenvironment. The tumor microenvironment augments cancer metabolic flows of glycolysis and glutaminolysis; the former contributes to the Warburg effect and activation of PPP, which gives rise to the production of biomass such as nucleotides and lipids. The dysfunction of SIRT3 results in the stimulation of the HIF pathway, whereas the dysfunction of SIRT6 induces the transcription of glycolytic genes and glutaminase. The inevitable production of ROS from the mitochondria of living cells was reduced by GSH, which can lead to ferroptosis. The response to oxidative stress determines cell survival or death, which may contribute to clonal evolution. aKG, alpha‐ketoglutarate; CD44v, CD44 variant; GPX4, glutathione peroxidase 4; GSH, reduced glutathione, lipid‐OOH, lipid hydroperoxide; HIF1a, hypoxia‐inducible factor 1 subunit alpha; MYC, MYC proto‐oncogene, basic helix‐loop‐helix (BHLH) transcription factor; PPP, pentose phosphate pathway; ROS, reactive oxygen species; TCA, tricarboxylic acid cycle
